# cholest-5-ene-3beta,7alpha-diol:NAD+ 3-oxidoreductase
KEGG reaction R04264

Equation:
7alpha-Hydroxycholesterol + NADP+ <=> 7alpha-Hydroxycholest-4-en-3-one + NADPH + H+

Compounds:
NADPH (C00005, C21H30N7O17P3)
NADP+ (C00006, C21H29N7O17P3)
H+ (C00080, H)
7alpha-Hydroxycholesterol (C03594, C27H46O2)
7alpha-Hydroxycholest-4-en-3-one (C05455, C27H44O2)

Substrate-product pairs:
NADPH / NADP+ (RC00001)
7alpha-Hydroxycholesterol / 7alpha-Hydroxycholest-4-en-3-one (RC01111)

Enzymes:
cholest-5-ene-3beta,7alpha-diol 3beta-dehydrogenase (EC 1.1.1.181)

Comment:
NAD+ ( see R04263)
